Reaction catalysed:
- a jasmonyl-L-amino acid + reduced [NADPH--hemoprotein reductase] + O2 = a 12-hydroxyjasmonyl-L-alpha-amino acid + oxidized [NADPH--hemoprotein reductase] + H2O + H(+)
Rhea reactions: a jasmonyl-L-amino acid + reduced [NADPH--hemoprotein reductase] + O2 = a 12-hydroxyjasmonyl-L-alpha-amino acid + oxidized [NADPH--hemoprotein reductase] + H2O + H(+) (RHEA:54832)
Cofactors recorded on its proteins: heme (2)

Swiss-Prot proteins (2 in 1 organisms):
- Arabidopsis thaliana (Mouse-ear cress): CYP94B1 (Q9FMV7), CYP94B3 (Q9SMP5)

This is EC 1.14.14.48, jasmonoyl-L-amino acid 12-hydroxylase.
Other names: CYP94B1; CYP94B3
Class: Oxidoreductases (EC 1.-.-.-) > Acting on paired donors, with incorporation or reduction of molecular oxygen. The oxygen incorporated need not be derived from O2 (EC 1.14.-.-) > With reduced flavin or flavoprotein as one donor, and incorporation of one atom of oxygen (EC 1.14.14.-)
Comments:
- The enzyme, found in plants, acts on jasmonoyl-L-amino conjugates, catalyzing the hydroxylation of the C-12 position of the jasmonic acid chain.
- While the best studied substrate is (+)-7-epi-jasmonoyl-L-isoleucine, the enzyme was shown to be active with jasmonoyl-L-valine and jasmonoyl-L-phenylalanine, and is likely to be active with other jasmonoyl-amino acid conjugates.
